serine/threonine-protein phosphatase 6 regulatory subunit 2
KEGG ortholog K15500
Symbol: PPP6R2, SAPS2

## Functional classification
  KEGG Orthology (KO) > Brite Hierarchies > Protein families: metabolism > Protein phosphatases and associated proteins
  KEGG Orthology (KO) > Brite Hierarchies > Protein families: genetic information processing > DNA repair and recombination proteins
  Protein phosphatases and associated proteins > Protein serine/threonine phosphatases > Phosphoprotein phosphatases (PPPs) > Protein phosphatase-6 > Regulatory subunits
  DNA repair and recombination proteins > Eukaryotic type > DSBR (double strand breaks repair) > Other DSBR factors > Protein phosphatase 6

## Genes in model organisms
  Homo sapiens (human): PPP6R2
  Mus musculus (house mouse): Ppp6r2
  Rattus norvegicus (rat): Ppp6r2
  Danio rerio (zebrafish): ppp6r2a, ppp6r2b

## References
  Douglas P et al. Protein phosphatase 6 interacts with the DNA-dependent protein kinase catalytic subunit and dephosphorylates gamma-H2AX. Mol Cell Biol 30:1368-81 (2010) PMID:20065038
  Stefansson B and Brautigan DL. Protein phosphatase 6 subunit with conserved Sit4-associated protein domain targets IkappaBepsilon. J Biol Chem 281:22624-34 (2006) PMID:16769727
